1-deoxy-D-xylulose 5-phosphate biosynthesis in Mycobacterium tuberculosis (strain ATCC 25618 / H37Rv)

Class: Metabolic intermediate biosynthesis

Sub-pathway: 1-deoxy-D-xylulose 5-phosphate from D-glyceraldehyde 3-phosphate and pyruvate
Step 1 of 1: 1-deoxy-D-xylulose-5-phosphate synthase, gene dxs (Rv2682c), UniProt P9WNS3, EC 2.2.1.7
  D-glyceraldehyde 3-phosphate + pyruvate + H(+) = 1-deoxy-D-xylulose 5-phosphate + CO2 [RHEA:12605]
  Cofactors: Mg(2+), thiamine diphosphate
  Evidence for the pathway: by sequence model
